Regulon: LexA regulon
Organism: Mycobacterium smegmatis str. MC2 155
Source: RegPrecise 3
Regulator type: Transcription factor
Regulation mode: repressor
Size: 12 genes in 8 operons
Method: comparative genomics reconstruction; positions are relative to the first gene's start codon
Biological process: SOS response
Effector: DNA damage
Regulator family: LexA
Regulator locus tag: MSMEG_2740
Regulog: LexA - Mycobacteriaceae

Regulated operons:
Operon alkB
  Site: TCGAACGTGTGTGCGA at -29 (score 5.4)
  alkB (MSMEG_5451): DNA repair system specific for alkylated DNA
Operon splB
  Site: TCGAACGCATGTTCGA at -8 (score 5.7)
  splB (MSMEG_2990): DNA repair photolyase
Operon Rv3395c-COG0389
  Site: TCGAACATACATTCGA at -52 (score 5.1)
  Rv3395c (MSMEG_1620): Recombinase-like hypothetical protein
  COG0389 (MSMEG_1622): DNA polymerase-like protein PA0670
Operon dnaE2
  Site: TCGAACACGTGTTCGA at -28 (score 5.9)
  dnaE2 (MSMEG_1633): DNA polymerase III alpha subunit (EC 2.7.7.7)
Operon recA-recX
  Site: TCGAACAGGTGTTCGT at -121 (score 5.2)
  recA (MSMEG_2723): Recombinase A
  recX (MSMEG_2724): Regulatory protein RecX
Operon lexA
  Sites: TCGCTCACATGTTCGA at -217 (score 5.2); TCGAACACATGTTTGA at -48 (score 5.6)
  lexA (MSMEG_2740): SOS-response repressor and protease LexA (EC 3.4.21.88)
Operon ruvC-ruvA-ruvB
  Site: TCGAACAGATGTTCTG at -30 (score 5.1)
  ruvC (MSMEG_2943): Crossover junction endodeoxyribonuclease RuvC (EC 3.1.22.4)
  ruvA (MSMEG_2944): Holliday junction DNA helicase RuvA
  ruvB (MSMEG_2945): Holliday junction DNA helicase RuvB
Operon PF02720
  Site: TCGAACGTATGTGCGA at -8 (score 5.5)
  PF02720 (MSMEG_3957): HNH endonuclease
